A biochemical reaction

[Equation]
S-Adenosyl-L-methionine + Xanthohumol <=> S-Adenosyl-L-homocysteine + 4'-O-Methylxanthohumol

[Pathways]
- rn00941
- Flavonoid biosynthesis

This reaction is S-adenosyl-L-methionine:xanthohumol 4'-O-methyltransferase.
KEGG reaction R11596

[Enzymes]
- xanthohumol 4-O-methyltransferase (EC 2.1.1.339)

[Orthologs]
- xanthohumol 4'-O-methyltransferase (OMT2, K21582)
